MNXR169182: reaction in the MetaNetX namespace

Reaction: UDP + a globoside NOR1 (d18:1(4E)) = a globoside Gb4Cer (d18:1(4E)) + UDP-alpha-D-galactose
Not balanced or not checked.

The same reaction in each source database:
- Rhea 48284: a globoside Gb4Cer (d18:1(4E)) + UDP-alpha-D-galactose = a globoside NOR1 (d18:1(4E)) + UDP + H(+)
